A KEGG ortholog group

## Pathways
  Viral replication (map03240)

## Functional classification
  KEGG Orthology (KO) > Brite Hierarchies > Viral protein families > Viral proteins
  Viral proteins > dsDNA viruses > Human herpes simplex virus 1/2

The ortholog described above: Simplexvirus DNA polymerase processivity factor
KEGG ortholog K25238
Symbol: UL42

## References
  Gottlieb J et al. The herpes simplex virus type 1 UL42 gene product: a subunit of DNA polymerase that functions to increase processivity. J Virol 64:5976-87 (1990) PMID:2173776
